(-)-drimenol synthase
Rhea reaction RHEA:28290

Enzyme classification: EC 4.2.3.194, (-)-drimenol synthase
Equation: (2E,6E)-farnesyl diphosphate + H2O = (5S,9S,10S)-drim-7-en-11-ol + diphosphate
Left side:
- (2E,6E)-farnesyl diphosphate [2-trans,6-trans-farnesyl diphosphate(3−)]: CHEBI:175763; formula C15H25O7P2, charge -3; SMILES CC(C)=CCC/C(C)=C/CC/C(C)=C/COP(=O)([O-])OP(=O)([O-])[O-]
- H2O [water]: CHEBI:15377; formula H2O, charge 0; SMILES O
Right side:
- (5S,9S,10S)-drim-7-en-11-ol [drimenol]: CHEBI:61148; formula C15H26O, charge 0; SMILES CC1=CC[C@H]2C(C)(C)CCC[C@]2(C)[C@H]1CO
- diphosphate [diphosphate(3−)]: CHEBI:33019; formula HO7P2, charge -3; SMILES O=P([O-])([O-])OP(=O)([O-])O
Reaction SMILES (left to right): CC(C)=CCC/C(C)=C/CC/C(C)=C/COP(=O)([O-])OP(=O)([O-])[O-].[H]O[H]>>[H][C@@]12CC=C(C)[C@H](CO)[C@@]1(C)CCCC2(C)C.O=P([O-])([O-])OP(=O)([O-])O
Status: approved, chemically balanced.
Cross-references: MetaCyc RXN-11900; KEGG R09628
Comment: Published in: Banthorpe, D.V., Brown, J.T. and Morris, G.S. Partial purification of farnesyl pyrophosphate:drimenol cyclase and geranylgeranyl pyrophosphate:sclareol cyclase, using cell culture as a source of material. Phytochemistry 31 (1992) 3391–3395.

Enzymes curated in Swiss-Prot (3 proteins, 3 organisms):
- Aspergillus calidoustus: drtB, Drimenol cyclase drtB (A0A0U5GNT1; physiological direction left-to-right; experimental; PMID:34468074)
- Persicaria hydropiper (Marshpepper knotweed) (Polygonum hydropiper): (-)-drimenol synthase (W0FFD7; physiological direction left-to-right; experimental; PMID:28258968)
- Valeriana officinalis (Valerian) (Garden heliotrope): (-)-drimenol synthase (U3KYL2; physiological direction left-to-right; experimental; PMID:25447532)

Literature: PMID:28258968, PMID:25447532
